Type: protein
Organism: Homo sapiens

Targets:
[this protein] up-regulates the activity of F5. PMID 29880919
[this protein] up-regulates the activity of F7. PMID 29880919
[this protein] up-regulates F2R by binding. PMID 23450633
[this protein] up-regulates F2RL1 by binding. PMID 11356985
[this protein] up-regulates F2RL2 by binding. PMID 11356985
[this protein] up-regulates F2RL3 by binding. PMID 22318735
[this protein] up-regulates the activity of GPIb-IX-V complex (complex) by binding. PMID 25297919
[this protein] up-regulates LRP1 by binding. PMID 8626456
[this protein] is a component of Thrombin-Thrombomodulin (complex). PMID 29880919
[this protein] up-regulates F2R by cleavage. PMID 22972936
[this protein] up-regulates the activity of F2R by cleavage at Arg25, Arg41. PMID 10978167
[this protein] up-regulates the activity of F5 by cleavage at Arg737, Arg1046. PMID 10026263
[this protein] up-regulates the activity of F8 by cleavage at Arg391, Arg1708, Arg759. PMID 10350471
[this protein] up-regulates the activity of Fibrinogen (complex) by cleavage. PMID 29880919
[this protein] down-regulates the activity of F2R by cleavage at Phe43. PMID 10978167

Regulator: F2
Identifier: P00734
Protein name: Prothrombin